# TPR
Organism: Homo sapiens

Complexes listed under this subunit:
1. TPR x2 [PDB; PDB:5to7, PDB:5to5, PDB:5to6, PDB:5tvb]